Reaction: H(+) (MNXM1) [side 1] + ADP (MNXM40333) [side 1] + beta-D-lyxopyranose (MNXM491960) [side 1] + phosphate (MNXM9) [side 1] = ATP (MNXM3) [side 1] + beta-D-lyxopyranose (MNXM491960) [side 2] + H2O (WATER) [side 1]
Mass and charge balanced. Transport between compartments.

The same reaction in each source database:
- ModelSEED: H2O [inside] + ATP [inside] + beta-D-lyxopyranose [outside] = ADP [inside] + Phosphate [inside] + H+ [inside] + beta-D-lyxopyranose [inside]

Names: monosaccharide-transporting ATPase; 3.6.3.17-RXN.ce.metaexp.CPD-11896_CPD-11896; ATP phosphohydrolase (monosaccharide-importing)
EC numbers: 3.6.3.17 (Transferred entry: 7.5.2.8)
Source identifiers: ModelSEED rxn18382
MetaNetX MNXR174704
